TRAF2
Type: protein
Organism: Homo sapiens
Identifier: Q12933
Protein name: TNF receptor-associated factor 2

Targets:
TRAF2 up-regulates RIPK1. PMID 10795740
TRAF2 up-regulates the activity of BIRC2 by binding. PMID 18621737, PMID 8548810
TRAF2 up-regulates BIRC3 by binding. PMID 20385093, PMID 8548810, PMID 18621737, PMID 18997794, PMID 18997792
TRAF2 up-regulates MAP3K1 by binding. PMID 18635759, PMID 10346818
TRAF2 up-regulates the activity of MAP3K14 by binding. PMID 9020361
TRAF2 up-regulates the activity of MAP3K5 by binding. PMID 10688666, PMID 9774977
TRAF2 up-regulates MAP4K2 by binding. PMID 9712898
TRAF2 up-regulates the activity of RIPK1 by binding. PMID 21232017
TRAF2 up-regulates TRAF1 by binding. PMID 8069916
TRAF2 up-regulates the activity of UBE2N by binding. PMID 18635759
TRAF2 destabilizes MAP3K14 by binding. PMID 15084608
TRAF2 up-regulates TICAM1 by polyubiquitination. PMID 20047764
TRAF2 up-regulates the activity of MAP3K7 by ubiquitination at Lys158. PMID 20038579
TRAF2 up-regulates the activity of RIPK1 by ubiquitination at Lys377. PMID 15175328, PMID 18621737, PMID 21232017, PMID 9712898, PMID 8702708
TRAF2 destabilizes MAP3K14 by ubiquitination. PMID 20651737